# mefenamic acid
Type: synthetic organic, approved drug

Targets:
1. COX-1 [PTGS1] (inhibitor, inhibition; pIC50 4.6; human; PMID 23454516)
2. COX-2 [PTGS2] (inhibitor, inhibition; pIC50 5.5; human; PMID 23454516)
3. KCa1.1 [KCNMA1] (activator; pEC50 4.0; human; PMID 14623761)
4. Kv7.1 [KCNQ1] (activator; human; PMID 11207363)
5. TRPM3 [TRPM3] (channel blocker, non-selective; human; PMID 21198543)